A KEGG module

Reaction steps
(1) Ammonia => L-Glutamine. ATP + L-Glutamate + Ammonia <=> ADP + Orthophosphate + L-Glutamine (R00253, EC 6.3.1.2); catalysed by glutamine synthetase (glnA, GLUL, K01915). Genes: human GLUL; budding yeast GLN1; Arabidopsis GLN1;5, GSR2, GLN1.3, GLN1;4, GS2, GSR_1; E. coli glnA.
(2) L-Glutamine => Carbamoyl phosphate. 2 ATP + L-Glutamine + HCO3- + H2O <=> 2 ADP + Orthophosphate + L-Glutamate + Carbamoyl phosphate (R00575, EC 6.3.5.5); catalysed by carbamoyl-phosphate synthase large subunit (carB, CPA2, K01955), carbamoyl-phosphate synthase small subunit (carA, CPA1, K01956). Genes: budding yeast CPA2, CPA1; Arabidopsis CARB, CARA; E. coli carB, carA.
(3) Carbamoyl phosphate => L-Citrulline. Carbamoyl phosphate + L-Ornithine <=> Orthophosphate + L-Citrulline (R01398, EC 2.1.3.3); catalysed by ornithine carbamoyltransferase (OTC, argF, K00611). Genes: human OTC; budding yeast ARG3; Arabidopsis OTC; E. coli argF, argI.
(4) L-Citrulline => N-(L-Arginino)succinate. ATP + L-Citrulline + L-Aspartate <=> AMP + Diphosphate + N-(L-Arginino)succinate (R01954, EC 6.3.4.5); catalysed by argininosuccinate synthase (argG, ASS1, K01940). Genes: human ASS1; budding yeast ARG1; Arabidopsis AT4G24830; E. coli argG.
(5) N-(L-Arginino)succinate => L-Arginine. N-(L-Arginino)succinate <=> Fumarate + L-Arginine (R01086, EC 4.3.2.1); catalysed by argininosuccinate lyase (argH, ASL, K01755). Genes: human ASL; budding yeast ARG4; Arabidopsis AT5G10920; E. coli argH.
(6) L-Arginine => CO2 + Ammonia. L-Arginine + 2 H2O <=> L-Ornithine + CO2 + 2 Ammonia (R13308, EC 3.5.3.27); catalysed by arginine dihydrolase (argZ, K27545), arginine dihydrolase / ornithine cyclodeaminase (argZ, K27542).

Required orthologs, block by block
(1) glutamine synthetase (glnA, GLUL, K01915)
(2) complex of carbamoyl-phosphate synthase large subunit (carB, CPA2, K01955) + carbamoyl-phosphate synthase small subunit (carA, CPA1, K01956)
(3) ornithine carbamoyltransferase (OTC, argF, K00611)
(4) argininosuccinate synthase (argG, ASS1, K01940)
(5) argininosuccinate lyase (argH, ASL, K01755)
(6) arginine dihydrolase / ornithine cyclodeaminase (argZ, K27542) or arginine dihydrolase (argZ, K27545)

Logical definition
K01915 (K01955+K01956) K00611 K01940 K01755 (K27542,K27545)

Organisms with the complete set
- 1073 genomes: Bacteria 1044, Other 27, Archaea 2
- Including Pectobacterium actinidiae, Photorhabdus laumondii subsp. laumondii TTO1, Photorhabdus laumondii subsp. laumondii DSPV002N, Photorhabdus asymbiotica, Photorhabdus thracensis, Photorhabdus akhurstii

This module is Ornithine-ammonia cycle.
KEGG module M00978
Class: Pathway modules > Amino acid metabolism > Arginine and proline metabolism

Pathways
- Arginine biosynthesis (map00220)
- Metabolic pathways (map01100)
- Biosynthesis of secondary metabolites (map01110)

References
- Zhang H et al. The cyanobacterial ornithine-ammonia cycle involves an arginine dihydrolase. Nat Chem Biol 14:575-581 (2018) doi:10.1038/s41589-018-0038-z
